microRNA: hsa-miR-1231
Species: Homo sapiens
Database: DIANA-TarBase

Experimentally supported targets (45):
DDAH1, GNAI2, ETS1, AMPD2, G3BP1, USP34, DAPK1, MIDEAS, TMEM131, LY6K, TASOR, PHF3, RNF103, LIF, CHAMP1, H2BC17, AXL, IL6ST, SLC35F5, TSC1, EIF6, CCN2, MAP3K20, FAM120A, MKI67,
COL1A2, TRIM28, CALR, CTNNA1, TLE5, AZIN1, TRIM25, TRIO, MAPKAPK2, UAP1, MBNL1, ACO1, TUBB4B, ADM, CCP110, PTPN13, MYH9, TRIM5, RTL8A, OGA
